Category: G-protein coupled receptors, family A
Organism: Homo sapiens
Source: OPM, family

Members (5):
- CHRM5, CNRIP1, DBF4B, GRK1, PTPRR